Reaction: (6Z,9Z,12Z)-octadecatrienoyl-CoA + 2 an oxidized b-type cytochrome + 2 H2O = 2 a reduced b-type cytochrome + O2 + (9Z,12Z)-octadecadienoyl-CoA
Not balanced or not checked.
Compounds:
- (6Z,9Z,12Z)-octadecatrienoyl-CoA (MNXM1104071; chebi:57363), C39H60N7O17P3S, charge -4, SMILES CCCCC/C=C\C/C=C\C/C=C\CCCCC(=O)SCCNC(=O)CCNC(=O)[C@H](O)C(C)(C)COP(=O)([O-])OP(=O)([O-])OC[C@H]1O[C@@H](N2C=NC3=C2N=CN=C3N)[C@H](O)[C@@H]1OP(=O)([O-])[O-]
- an oxidized b-type cytochrome (MNXM726594; metacycM:Cytochromes-B-Oxidized), C34H30FeN4O4*, charge -1, SMILES [*][Fe-]123N4C5=CC6=[N+]1C(=CC1=C(C=C)C(C)=C(C=C7C(C)=C(CCC(=O)[O-])C(=[N+]72)C=C4C(CCC(=O)[O-])=C5C)N13)C(C)=C6C=C
- H2O (WATER; mnx:WATER), H2O, charge 0, SMILES [H]O[H]
- a reduced b-type cytochrome (MNXM726611; metacycM:Cytochromes-B-Reduced), C34H30FeN4O4*, charge -2, SMILES [*][Fe-2]123N4C5=CC6=[N+]1C(=CC1=C(C=C)C(C)=C(C=C7C(C)=C(CCC(=O)[O-])C(=[N+]72)C=C4C(CCC(=O)[O-])=C5C)N13)C(C)=C6C=C
- O2 (MNXM735438; chebi:15379), O2, charge 0, SMILES O=O
- (9Z,12Z)-octadecadienoyl-CoA (MNXM735506; chebi:57383), C39H62N7O17P3S, charge -4, SMILES CCCCC/C=C\C/C=C\CCCCCCCC(=O)SCCNC(=O)CCNC(=O)[C@H](O)C(C)(C)COP(=O)([O-])OP(=O)([O-])OC[C@H]1O[C@@H](N2C=NC3=C2N=CN=C3N)[C@H](O)[C@@H]1OP(=O)([O-])[O-]

The same reaction in each source database:
- MetaCyc: linoleoyl-CoA + dioxygen + 2 a ferrocytochrome b5 + 2 H+ => gamma-linolenoyl-CoA + 2 H2O + 2 a ferricytochrome b5

Names: acyl-CoA 6-desaturase
EC numbers: 1.14.19.3 (acyl-CoA 6-desaturase)
Source identifiers: MetaCyc 1.14.19.3-RXN
MetaNetX MNXR148379
